Text mining of the figure suggests these Homo sapiens genes: TRADD, RAN, FADD, BAX

Caption: Model linking HSP70 induction to p33ING1b-induced apoptosis. Previous studies have linked HSP70 to TNF-α-mediated apoptosis by impairing NF-κB survival signaling through binding IKK-γ. p33ING1b has also been implicated in the p53-inducible expression of the proapoptotic Bax member of the Bcl2 family. In this study, we show that p33ING1b induces significant levels of HSP70, that it inhibits NF-κB activity, and that it acts synergistically with TNF-α to induce apoptosis. The p33ING1b protein, therefore, is proposed to induce apoptosis by at least two mechanisms: by activating p53 and inducing signaling through the mitochondrial pathway and by inhibiting the NF-κB survival pathway through the induction of HSP70.
Paper: HSP70 Induction by ING Proteins Sensitizes Cells to Tumor Necrosis Factor Alpha Receptor-Mediated Apoptosis . Xiaolan Feng, et al. Mol Cell Biol. 2006 Dec;26(24):9244-9255. PMC1698524, FIG. 5
Pathway figure: Model linking HSP70 induction to p33ING1b-induced apoptosis
